B3GAT2 (Homo sapiens): relations recorded in KEGG
Pathway Commons derived these pairs by rule from the database's reactions. Any PMIDs belong to those reactions, and may not test the pair.

B3GAT2 catalyses a step that precedes the step catalysed by AK3; B3GLCT; ENTPD3; ENTPD5; EXTL3 [PMID 9450183, 9473480, 9479495, 9506957, 10318803, 10783264 and 4 more]; GBGT1; GCNT3; GCNT4; GXYLT1; LFNG; MGAT5B; OGT; PLOD3; PNPT1; POGLUT1; POMGNT1.